SBML model, repository biomodels-net/path2models: Arrhythmogenic right ventricular cardiomyopathy (ARVC)

Organism: Homo sapiens
Annotated as: KEGG hsa05412

Model of “Arrhythmogenic right ventricular cardiomyopathy (ARVC)” in “Homo sapiens (human)”
Arrhythmogenic right ventricular cardiomyopathy (ARVC) is an inherited heart muscle disease that may result in arrhythmia, heart failure, and sudden death. The hallmark pathological findings are progressive myocyte loss and fibrofatty replacement, with a predilection for the right ventricle. A number of genetic studies have identified mutations in various components of the cardiac desmosome that have important roles in the pathogenesis of ARVC. Disruption of desmosomal function by defective proteins might lead to death of myocytes under mechanical stress. The myocardial injury may be accompanied by inflammation. Since regeneration of cardiac myocytes is limited, repair by fibrofatty replacement occurs. Several studies have implicated that desmosome dysfunction results in the delocalization and nuclear translocation of plakoglobin. As a result, competition between plakoglobin and beta-catenin will lead to the inhibition of Wnt/beta-catenin signaling, resulting in a shift from a myocyte fate towards an adipocyte fate of cells. The ryanodine receptor plays a crucial part in electromechanical coupling by control of release of calcium from the sarcoplasmic reticulum into the cytosol. Therefore, defects in this receptor could result in an imbalance of calcium homeostasis that might trigger cell death.
Original Entry
KGML comment: “Creation date: Oct 19, 2010 15:25:06 +0900 (GMT+09:00)”
KGML version was: 0.71

Compartments: Arrhythmogenic right ventricular cardiomyopathy (ARVC) (size 1)

Species
- SGCD: symbol qual_SGCD; KEGG hsa:6444; GeneID 6444; OMIM:601411; Ensembl ENSG00000170624; UniProt Q92629 SGCD; hgnc HGNC:10807. Original Kegg Entry Description for “SGCD, 35DAG, CMD1L, DAGD, MGC22567, SG-delta, SGCDP, SGD”: sarcoglycan, delta (35kDa dystrophin-associated glycoprotein)
- CACN: symbol qual_CACN; KEGG hsa:10368; KEGG hsa:10369; KEGG hsa:27091; KEGG hsa:27092; KEGG hsa:55799; KEGG hsa:59283; KEGG hsa:59284; KEGG hsa:59285. Original Kegg Entry Description for “CACNG3”: calcium channel, voltage-dependent, gamma subunit 3 Description for “CACNG2, FLJ41437, MGC138502, MGC138504, MRD10”: calcium channel, voltage-dependent, gamma subunit 2 Description for “CACNG5, MGC126656, MGC126682”: calcium channel, voltage-dependent, gamma subunit 5 Description for “CACNG4, MGC11138, MGC24983”: calcium channel, voltage-dependent, gamma subunit 4 Description for “CACNA2D3, HSA272268”: calcium channel, voltage-dependent, alpha 2/delta subunit 3 Description for “CACNG8, FLJ16240, FLJ30598”: calcium channel, voltage-dependent, gamma
- RYR2: symbol qual_RYR2; KEGG hsa:6262; GeneID 6262; OMIM:180902; Ensembl ENSG00000198626; UniProt Q92736 RYR2; hgnc HGNC:10484. Original Kegg Entry Description for “RYR2, ARVC2, ARVD2, RYR-2, RyR, VTSIP”: ryanodine receptor 2 (cardiac)
- ATP2A2: symbol qual_ATP2A2; KEGG hsa:488; GeneID 488; OMIM:108740; Ensembl ENSG00000174437; UniProt P16615 ATP2A2; hgnc HGNC:812; EC 3.6.3.8. Original Kegg Entry Description for “ATP2A2, ATP2B, DAR, DD, DKFZp686P0211, FLJ20293, FLJ38063, MGC45367, SERCA2”: ATPase, Ca++ transporting, cardiac muscle, slow twitch 2 (EC:3.6.3.8)
- SLC8A1: symbol qual_SLC8A1; KEGG hsa:6546; GeneID 6546; OMIM:182305; Ensembl ENSG00000183023; UniProt P32418 SLC8A1; UniProt F6VPY9; UniProt Q4QQH3; UniProt Q59GN4 SLC8A1. Original Kegg Entry Description for “SLC8A1, DKFZp779F0871, FLJ37694, FLJ43417, MGC119581, NCX1”: solute carrier family 8 (sodium/calcium exchanger), member 1
- Cardiac muscle contraction: symbol qual_Cardiac_muscle_contraction; KEGG hsa04260; GO:0060048. Original Kegg Entry Cardiac muscle contraction - Homo sapiens (human)
- SGCG: symbol qual_SGCG; KEGG hsa:6445; GeneID 6445; OMIM:608896; Ensembl ENSG00000102683; UniProt Q13326 SGCG; hgnc HGNC:10809. Original Kegg Entry Description for “SGCG, A4, DAGA4, DMDA, DMDA1, LGMD2C, MAM, MGC130048, SCARMD2, SCG3, TYPE”: sarcoglycan, gamma (35kDa dystrophin-associated glycoprotein)
- SGCB: symbol qual_SGCB; KEGG hsa:6443; GeneID 6443; OMIM:600900; Ensembl ENSG00000163069; UniProt Q16585 SGCB; UniProt Q5U0N0; hgnc HGNC:10806. Original Kegg Entry Description for “SGCB, A3b, LGMD2E, SGC”: sarcoglycan, beta (43kDa dystrophin-associated glycoprotein)
- SGCA: symbol qual_SGCA; KEGG hsa:6442; GeneID 6442; OMIM:600119; Ensembl ENSG00000108823; UniProt Q16586 SGCA; hgnc HGNC:10805. Original Kegg Entry Description for “SGCA, 50-DAG, A2, ADL, DAG2, DMDA2, LGMD2D, SCARMD1, adhalin”: sarcoglycan, alpha (50kDa dystrophin-associated glycoprotein)
- DAG1: symbol qual_DAG1; KEGG hsa:1605; GeneID 1605; OMIM:128239; Ensembl ENSG00000173402; UniProt Q14118 DAG1; hgnc HGNC:2666. Original Kegg Entry Description for “DAG1, 156DAG, A3a, AGRNR, DAG, MDDGC7”: dystroglycan 1 (dystrophin-associated glycoprotein 1)
- LAMA2: symbol qual_LAMA2; KEGG hsa:3908; GeneID 3908; OMIM:156225; Ensembl ENSG00000196569; UniProt P24043 LAMA2; UniProt Q59H37; hgnc HGNC:6482. Original Kegg Entry Description for “LAMA2, LAMM”: laminin, alpha 2
- ECM-receptor interaction: symbol qual_ECMreceptor_interaction; KEGG hsa04512; GO:0005201. Original Kegg Entry ECM-receptor interaction - Homo sapiens (human)
- EMD: symbol qual_EMD; KEGG hsa:2010; GeneID 2010; OMIM:300384; Ensembl ENSG00000102119; UniProt P50402 EMD; UniProt Q6FI02 EMD; hgnc HGNC:3331. Original Kegg Entry Description for “EMD, EDMD, LEMD5, STA”: emerin
- LMNA: symbol qual_LMNA; KEGG hsa:4000; GeneID 4000; OMIM:150330; Ensembl ENSG00000160789; UniProt P02545 LMNA; hgnc HGNC:6636. Original Kegg Entry Description for “LMNA, CDCD1, CDDC, CMD1A, CMT2B1, EMD2, FPL, FPLD, FPLD2, HGPS, IDC, LDP1, LFP, LGMD1B, LMN1, LMNC, LMNL1, PRO1”: lamin A/C
- DMD: symbol qual_DMD; KEGG hsa:1756; GeneID 1756; OMIM:300377; Ensembl ENSG00000198947; UniProt P11532 DMD; UniProt Q4G0X0; UniProt Q8N754 DMD; UniProt A1L0U9 DMD. Original Kegg Entry Description for “DMD, BMD, CMD3B, DXS142, DXS164, DXS206, DXS230, DXS239, DXS268, DXS269, DXS270, DXS272”: dystrophin
- Ca2+: symbol qual_Ca2; KEGG C00076; CHEBI:29108. Original Kegg Entry Calcium ion All given names: Calcium cation Ca2+ Calcium(2+) Calcium ion Formula: Ca
- Na+: symbol qual_Na; KEGG C01330; CHEBI:29101. Original Kegg Entry Sodium ion All given names: Sodium cation Na+ Sodium(1+) Sodium ion Formula: Na
- DSC2: symbol qual_DSC2; KEGG hsa:1824; GeneID 1824; OMIM:125645; Ensembl ENSG00000134755; UniProt Q02487 DSC2; hgnc HGNC:3036. Original Kegg Entry Description for “DSC2, ARVD11, CDHF2, DG2, DGII/III, DKFZp686I11137, DSC3”: desmocollin 2
- DSG2: symbol qual_DSG2; KEGG hsa:1829; GeneID 1829; OMIM:125671; Ensembl ENSG00000046604; UniProt Q14126 DSG2; hgnc HGNC:3049. Original Kegg Entry Description for “DSG2, ARVC10, ARVD10, CDHF5, CMD1BB, HDGC, MGC117034, MGC117036, MGC117037”: desmoglein 2
- JUP: symbol qual_JUP; KEGG hsa:3728; GeneID 3728; OMIM:173325; Ensembl ENSG00000173801; UniProt P14923 JUP; hgnc HGNC:6207. Original Kegg Entry Description for “JUP, ARVD12, CTNNG, DP3, DPIII, PDGB, PKGB”: junction plakoglobin
- PKP2: symbol qual_PKP2; KEGG hsa:5318; GeneID 5318; OMIM:602861; Ensembl ENSG00000057294; UniProt Q99959 PKP2; UniProt A0AV37 PKP2; hgnc HGNC:9024. Original Kegg Entry Description for “PKP2, ARVD9, MGC177501”: plakophilin 2
- DSP: symbol qual_DSP; KEGG hsa:1832; GeneID 1832; OMIM:125647; Ensembl ENSG00000096696; UniProt P15924 DSP; hgnc HGNC:3052. Original Kegg Entry Description for “DSP, DP, DPI, DPII”: desmoplakin
- Gap junction: symbol qual_Gap_junction; KEGG hsa04540; GO:0005921. Original Kegg Entry Gap junction - Homo sapiens (human)
- Wnt signaling pathway: symbol qual_Wnt_signaling_pathway; KEGG hsa04310; GO:0016055. Original Kegg Entry Wnt signaling pathway - Homo sapiens (human)
- ITGA: symbol qual_ITGA; KEGG hsa:22801; KEGG hsa:3655; KEGG hsa:3672; KEGG hsa:3673; KEGG hsa:3674; KEGG hsa:3675; KEGG hsa:3676; KEGG hsa:3678. Original Kegg Entry Description for “ITGA11, HsT18964”: integrin, alpha 11 Description for “ITGA6, CD49f, DKFZp686J01244, FLJ18737, ITGA6B, VLA-6”: integrin, alpha 6 Description for “ITGA1, CD49a, VLA1”: integrin, alpha 1 Description for “ITGA2, BDPLT9, BR, CD49B, GPIa, VLA-2, VLAA2”: integrin, alpha 2 (CD49B, alpha 2 subunit of VLA-2 receptor) Description for “ITGA2B, BDPLT2, CD41, CD41B, GP2B, GPIIb, GT, GTA, HPA3”: integrin, alpha 2b (platelet glycoprotein IIb of IIb/IIIa complex, antigen CD41) Description for “ITGA3, CD49C, FLJ34631, FLJ34704, GAP-B3, GAPB3, MSK18, VCA-2, VL3A, VLA3a”: int
- ITGB: symbol qual_ITGB; KEGG hsa:3688; KEGG hsa:3690; KEGG hsa:3691; KEGG hsa:3693; KEGG hsa:3694; KEGG hsa:3695; KEGG hsa:3696; GeneID 3688. Original Kegg Entry Description for “ITGB1, CD29, FNRB, GPIIA, MDF2, MSK12, VLA-BETA, VLAB”: integrin, beta 1 (fibronectin receptor, beta polypeptide, antigen CD29 includes MDF2, MSK12) Description for “ITGB3, BDPLT2, CD61, GP3A, GPIIIa, GT”: integrin, beta 3 (platelet glycoprotein IIIa, antigen CD61) Description for “ITGB4, CD104”: integrin, beta 4 Description for “ITGB5, FLJ26658”: integrin, beta 5 Description for “ITGB6”: integrin, beta 6 Description for “ITGB7”: integrin, beta 7 Description for “ITGB8”: integrin, beta 8
- ACT: symbol qual_ACT; KEGG hsa:60; KEGG hsa:71; GeneID 60; GeneID 71; OMIM:102630; OMIM:102560; Ensembl ENSG00000075624; Ensembl ENSG00000184009. Original Kegg Entry Description for “ACTB, PS1TP5BP1”: actin, beta Description for “ACTG1, ACT, ACTG, DFNA20, DFNA26”: actin, gamma 1
- DES: symbol qual_DES; KEGG hsa:1674; GeneID 1674; OMIM:125660; Ensembl ENSG00000175084; UniProt P17661 DES; UniProt Q53SB5; hgnc HGNC:2770. Original Kegg Entry Description for “DES, CMD1I, CSM1, CSM2, FLJ12025, FLJ39719, FLJ41013, FLJ41793”: desmin
- CDH2: symbol qual_CDH2; KEGG hsa:1000; GeneID 1000; OMIM:114020; Ensembl ENSG00000170558; UniProt P19022 CDH2; hgnc HGNC:1759. Original Kegg Entry Description for “CDH2, CD325, CDHN, CDw325, NCAD”: cadherin 2, type 1, N-cadherin (neuronal)
- CTNNA: symbol qual_CTNNA; KEGG hsa:1495; KEGG hsa:1496; KEGG hsa:29119; GeneID 1495; GeneID 1496; GeneID 29119; OMIM:116805; OMIM:114025. Original Kegg Entry Description for “CTNNA1, CAP102, FLJ36832, FLJ52416”: catenin (cadherin-associated protein), alpha 1, 102kDa Description for “CTNNA2, CAP-R, CAPR, CT114, CTNR, DKFZp686H02198”: catenin (cadherin-associated protein), alpha 2 Description for “CTNNA3, MGC26194, MGC75041, VR22”: catenin (cadherin-associated protein), alpha 3
- ACTN: symbol qual_ACTN; KEGG hsa:81; KEGG hsa:87; KEGG hsa:88; KEGG hsa:89; GeneID 81; GeneID 87; GeneID 88; GeneID 89. Original Kegg Entry Description for “ACTN4, ACTININ-4, DKFZp686K23158, FSGS, FSGS1”: actinin, alpha 4 Description for “ACTN1, FLJ40884, FLJ54432”: actinin, alpha 1 Description for “ACTN2, CMD1AA”: actinin, alpha 2 Description for “ACTN3, MGC117002, MGC117005”: actinin, alpha 3
- TCF7: symbol qual_TCF7; KEGG hsa:51176; KEGG hsa:6932; KEGG hsa:6934; KEGG hsa:83439; GeneID 51176; GeneID 6932; GeneID 6934; GeneID 83439. Original Kegg Entry Description for “LEF1, DKFZp586H0919, FLJ46390, TCF10, TCF1ALPHA, TCF7L3”: lymphoid enhancer-binding factor 1 Description for “TCF7, FLJ36364, MGC47735, TCF-1”: transcription factor 7 (T-cell specific, HMG-box) Description for “TCF7L2, TCF-4, TCF4”: transcription factor 7-like 2 (T-cell specific, HMG-box) Description for “TCF7L1, TCF-3, TCF3”: transcription factor 7-like 1 (T-cell specific, HMG-box)
- CTNNB1: symbol qual_CTNNB1; KEGG hsa:1499; GeneID 1499; OMIM:116806; Ensembl ENSG00000168036; UniProt P35222 CTNNB1; hgnc HGNC:2514. Original Kegg Entry Description for “CTNNB1, CTNNB, DKFZp686D02253, FLJ25606, FLJ37923”: catenin (cadherin-associated protein), beta 1, 88kDa
- GJA1: symbol qual_GJA1; KEGG hsa:2697; GeneID 2697; OMIM:121014; Ensembl ENSG00000152661; UniProt P17302 GJA1; hgnc HGNC:4274. Original Kegg Entry Description for “GJA1, AVSD3, CX43, DFNB38, GJAL, HSS, ODDD”: gap junction protein, alpha 1, 43kDa

Logical rules
- DAG1: 
   inputs: LAMA2 (regulates)
- DAG1: 
   inputs: DAG1 (regulates)
- CDH2: 
   inputs: CDH2 (regulates)
- GJA1: 
   inputs: GJA1 (regulates)
- GJA1: 
   inputs: GJA1 (regulates)
- DSC2: 
   inputs: DSC2 (regulates)
- DSG2: 
   inputs: DSG2 (regulates)
- DSG2: 
   inputs: DSC2 (regulates)
- DSC2: 
   inputs: DSG2 (regulates)
- TCF7: 
   inputs: CTNNB1 (activates)
- TCF7: 
   inputs: JUP (activates)
- RYR2: 
   inputs: Ca2+ (activates)